Phospholipid metabolism in Moorella thermoacetica (strain ATCC 39073 / JCM 9320)

Class: Lipid metabolism

Member: Phosphate acyltransferase, gene plsX (Moth_0944), UniProt Q2RJX9, EC 2.3.1.274
  a fatty acyl-[ACP] + phosphate = an acyl phosphate + holo-[ACP] [RHEA:42292]
  Location: Cytoplasm
  Evidence for the pathway: by sequence model
Member: Glycerol-3-phosphate acyltransferase 1, gene plsY1 (Moth_1217), UniProt Q2RJ58, EC 2.3.1.275
  an acyl phosphate + sn-glycerol 3-phosphate = a 1-acyl-sn-glycero-3-phosphate + phosphate [RHEA:34075]
  Location: Cell membrane; Multi-pass membrane protein
  Function: Catalyzes the transfer of an acyl group from acyl-phosphate (acyl-PO(4)) to glycerol-3-phosphate (G3P) to form lysophosphatidic acid (LPA). This enzyme utilizes acyl-phosphate as fatty acyl donor, but not acyl-CoA or acyl-ACP.
  Evidence for the pathway: by sequence model
Member: Glycerol-3-phosphate acyltransferase 2, gene plsY2 (Moth_1321), UniProt Q2RIV5, EC 2.3.1.275
  an acyl phosphate + sn-glycerol 3-phosphate = a 1-acyl-sn-glycero-3-phosphate + phosphate [RHEA:34075]
  Location: Cell membrane; Multi-pass membrane protein
  Evidence for the pathway: by sequence model
